Reaction: 2-Aminobenzoyl-AIRAG-3-nitrotyrosine + H2O <-> 2-Aminobenzoyl-AIR + AG-3-nitrotyrosine (SABIO-RK)

Streptococcus pyogenes: streptopain (EC 3.4.22.10), speB (P0C0J0). Source: Substrate specificity of the streptococcal cysteine protease (PMID 11553627).
  2-Aminobenzoyl-AIRAG-3-nitrotyrosine + H2O => AG-3-nitrotyrosine + 2-Aminobenzoyl-AIR
  values for wildtype, pH 7.0: kcat/Km(2-Aminobenzoyl-AIRAG-3-nitrotyrosine) 2.2e+05 M^-1 s^-1